PsrA - Xanthomonadales
Xanthomonadales, RegPrecise 3

Biological process: Fatty acid degradation
Effector: Oleate
Regulator family: TetR
Regulator type: Transcription factor
Regulation mode: repressor
Genomes: Xanthomonas campestris pv. campestris str. ATCC 33913 (7 genes); Stenotrophomonas maltophilia K279a (7 genes); Xanthomonas axonopodis pv. citri str. 306 (7 genes)
Most common sites: ACTCAAACAATCGTTTGATT, AATCAAACGATTGTTTAAAA, ATTCAAACAACCGTTTCGCC, TATCAAACAATCGTTTGATT, TTTCAAACGTTCGATTGAAA, TTTAAAACAATCGTTTTAAA

Regulated gene orthologs, most conserved first:
- aroQ (3-dehydroquinate dehydratase II (EC 4.2.1.10)): 3 of 3 genomes (XCC0518, Smlt4239, XAC0533)
- bccP (Biotin carboxyl carrier protein of acetyl-CoA carboxylase): 3 of 3 genomes (XCC0517, Smlt4240, XAC0532)
- accC (Biotin carboxylase of acetyl-CoA carboxylase (EC 6.3.4.14)): 3 of 3 genomes (XCC0515, Smlt4241, XAC0530)
- psrA (Predicted transcriptional regulator for fatty acid degradation PsrA, TetR family): 3 of 3 genomes (XCC1980, Smlt2053, XAC2014)
- fadB (Enoyl-CoA hydratase (EC 4.2.1.17)): 3 of 3 genomes (XCC1979, Smlt2052, XAC2013)
- fadA (3-ketoacyl-CoA thiolase (EC 2.3.1.16)): 3 of 3 genomes (XCC1978, Smlt2051, XAC2012)
- etfD (Electron transfer flavoprotein-ubiquinone oxidoreductase (EC 1.5.5.1)): 1 of 3 genomes (Smlt0198)
